A lipid-related gene of Macaca mulatta (LIPID MAPS Proteome Database).

Similarity: Belongs to the enoyl-CoA hydratase/isomerase family.
KEGG pathways: beta-Alanine metabolism; beta-Oxidation; Butanoate metabolism; Carbon metabolism; Fatty acid degradation; Fatty acid metabolism; Lysine degradation; Lysine degradation, lysine => saccharopine => acetoacetyl-CoA; Malonate semialdehyde pathway, propanoyl-CoA => Acetyl-CoA; Metabolic pathways; Peroxisome; PPAR signaling pathway; Propanoate metabolism; Tryptophan metabolism; Valine, leucine and isoleucine degradation
GO function: 3-hydroxyacyl-CoA dehydrogenase activity (IEA); coenzyme binding (IEA)
GO process: fatty acid metabolic process (IEA); internal protein amino acid acetylation (IEA)
GO component: mitochondrion (IEA); nucleus (IEA); peroxisome (IEA)
Domains: 3-hydroxyacyl-CoA dehydrogenase, C-terminal; 3-hydroxyacyl-CoA dehydrogenase, NAD binding; 3-hydroxyacyl-CoA dehydrogenase, conserved site; 6-phosphogluconate dehydrogenase, C-terminal-like; ClpP/crotonase-like domain; Crotonase_core_superfam; Dehydrogenase, multihelical; Enoyl-CoA hydratase/isomerase, conserved site; NAD(P)-binding domain

Together, these records describe EHHADH, enoyl-CoA, hydratase/3-hydroxyacyl CoA dehydrogenase (Macaca mulatta).